Target: CSNK1G1
Organism: Homo sapiens
Identifier: Q9HCP0
Protein name: Casein kinase I isoform gamma-1

Regulation collected from pathway and interaction resources:
1. DVL3 (Segment polarity protein dishevelled homolog DVL-3) activates CSNK1G1 [SignaLink3; PMID 10535959, 23331499]
2. AMER1 (APC membrane recruitment protein 1) activates CSNK1G1 [SIGNOR; PMID 21304492]
3. AR (Androgen receptor) regulates transcription of CSNK1G1 [HTRIdb; PMID 20610535]
4. Binding partners, no direction known: APBA1 [CA1, Cui2007, Wang; PMID 12040031]; CASKIN1 [CA1, Cui2007, Wang; PMID 12040031]; CSNK1G2 [HINT, IntAct; PMID 32707033, 33961781]

Intercellular roles and location: intracellular, receptor
SignaLink pathways: WNT